Reaction: NADH + 1-Thiofructose = 1-Thiosorbitol + NAD(+)
Not balanced or not checked.
Compounds:
- NADH (MNXM10; chebi:57945), C21H27N7O14P2, charge -2, SMILES NC(=O)C1=CN([C@@H]2O[C@H](COP(=O)([O-])OP(=O)([O-])OC[C@H]3O[C@@H](N4C=NC5=C4N=CN=C5N)[C@H](O)[C@@H]3O)[C@@H](O)[C@H]2O)C=CC1
- 1-Thiofructose (MNXM1100043; sabiorkM:30654)
- 1-Thiosorbitol (MNXM819733; sabiorkM:30655), C6H14O5S, charge 0, SMILES OC[C@@H](O)[C@@H](O)[C@H](O)[C@@H](O)CS
- NAD(+) (MNXM8; chebi:57540), C21H26N7O14P2, charge -1, SMILES NC(=O)C1=CC=C[N+]([C@@H]2O[C@H](COP(=O)([O-])OP(=O)([O-])OC[C@H]3O[C@@H](N4C=NC5=C4N=CN=C5N)[C@H](O)[C@@H]3O)[C@@H](O)[C@H]2O)=C1

The same reaction in each source database:
- SABIO-RK: NAD+ + 1-Thiosorbitol = NADH + H+ + 1-Thiofructose

Names: L-iditol 2-dehydrogenase
EC numbers: 1.1.1.14 (L-iditol 2-dehydrogenase)
Source identifiers: SABIO-RK 14784
MetaNetX MNXR172608
